Caption: Function of Cab45-S in the ER and Cab45-G in the Golgi apparatus. In the ER, Cab45-S binding to SERCA2b leads to extracellular Ca2+ entry, which activates Ca2+-NFAT signalling. This causes NFAT translocation to the nucleus, resulting in cell proliferation. Cab45-G enhances cancer metastasis by increasing MMP2 expression via the ERK signalling pathway (,). The figure was prepared utilising templates obtained from www.proteinlounge.com. ER, endoplasmic reticulum; SERCA2b, sarco/ER Ca2+-ATPase 2b; NFAT, nuclear factor of activated T cells; Cab, Ca2+-binding protein; S, secreted variant; G, Golgilocalised variant; MMP2, matrix metalloproteinase 2.
Paper: Location, function and role of stromal cell-derived factors and possible implications in cancer (Review). Wenjing Gong, et al. Int J Mol Med. 2021 Feb;47(2):435-443. PMC7797432, F1
Pathway figure: Function of Cab45-S in the ER and Cab45-G in the Golgi apparatus
